Type: protein
Organism: Homo sapiens

Targets:
1. [this protein] up-regulates the activity of ARSF by phosphorylation. PMID 21157379
2. [this protein] up-regulates [this protein] by phosphorylation at Thr326, Ser33, Ser309. PMID 22727668
3. [this protein] up-regulates SRSF1 by phosphorylation. PMID 10196197
4. [this protein] down-regulates RBM8A by phosphorylation at Ser168, Ser166. PMID 16100109

Regulator: SRPK1
Identifier: Q96SB4
Protein name: SRSF protein kinase 1